Pathway: alpha-ribazole biosynthesis
Organism: Shewanella sp. (strain ANA-3)

Class: Nucleoside biosynthesis

Sub-pathway: alpha-ribazole from 5,6-dimethylbenzimidazole
Step 1 of 2: Nicotinate-nucleotide--dimethylbenzimidazole phosphoribosyltransferase, gene cobT (Shewana3_3278), UniProt A0L0D3, EC 2.4.2.21
  5,6-dimethylbenzimidazole + nicotinate beta-D-ribonucleotide = alpha-ribazole 5'-phosphate + nicotinate + H(+) [RHEA:11196]
  Evidence for the pathway: by sequence model
